Pentose phosphate pathway in Mycolicibacterium paratuberculosis (strain ATCC BAA-968 / K-10) (Mycobacterium paratuberculosis)

Class: Carbohydrate degradation

Sub-pathway: D-ribose 5-phosphate from D-ribulose 5-phosphate (non-oxidative stage)
Step 1 of 1: Ribose-5-phosphate isomerase B, gene rpiB (MAP_2285c), UniProt Q73XM4, EC 5.3.1.6
  aldehydo-D-ribose 5-phosphate = D-ribulose 5-phosphate [RHEA:14657]
  Function: Catalyzes the interconversion of ribulose-5-P and ribose-5-P.
  Evidence for the pathway: by similarity

Sub-pathway: D-glyceraldehyde 3-phosphate and beta-D-fructose 6-phosphate from D-ribose 5-phosphate and D-xylulose 5-phosphate (non-oxidative stage)
Step 2 of 3: Transaldolase, gene tal (MAP_1177c), UniProt Q741B5, EC 2.2.1.2
  D-sedoheptulose 7-phosphate + D-glyceraldehyde 3-phosphate = D-erythrose 4-phosphate + beta-D-fructose 6-phosphate [RHEA:17053]
  Location: Cytoplasm
  Function: Transaldolase involved in the non-oxidative phase in the pentose phosphate pathway. Catalyzes the reversible conversion of sedoheptulose-7-phosphate and D-glyceraldehyde 3-phosphate into erythrose-4-phosphate and beta-D-fructose 6-phosphate. Transaldolase is important for the balance of metabolites in the pentose-phosphate pathway.
  Evidence for the pathway: by sequence model
